Pathway: malonyl-CoA biosynthesis
Organism: Lactobacillus delbrueckii subsp. bulgaricus (strain ATCC 11842 / DSM 20081 / BCRC 10696 / JCM 1002 / NBRC 13953 / NCIMB 11778 / NCTC 12712 / WDCM 00102 / Lb 14)

Class: Lipid metabolism

Sub-pathway: malonyl-CoA from acetyl-CoA
Step 1 of 1: Acetyl-coenzyme A carboxylase carboxyl transferase subunit beta, gene accD (Ldb0908), UniProt Q1GAF3, EC 2.1.3.15
  N(6)-carboxybiotinyl-L-lysyl-[protein] + acetyl-CoA = N(6)-biotinyl-L-lysyl-[protein] + malonyl-CoA [RHEA:54728]
  Cofactors: Zn(2+)
  Location: Cytoplasm
  Evidence for the pathway: by sequence model
